Aspirin, Dipyridamole Drug Combination
Homo sapiens, Comparative Toxicogenomics Database, MeSH D000068342

Aspirin, Dipyridamole Drug Combination results in decreased expression of protein:
- CD36, CD40LG, CD63, F2R, ITGA2B, PECAM1, SELP (PMID 15381054)

Interactions in context:
- Aspirin, Dipyridamole Drug Combination results in decreased expression of [ITGA2B protein binds to ITGB3 protein] (PMID 15381054)
